Transport systems of one family in the Transporter Classification Database (Recognized transporters of unknown biochemical mechanism).

has been moved to 3.A.24.1.1
Substrates: protein

Together, these records describe The Por Protein Secretin System (PorSS) Family (TC 9.A.25).